# KDR-SCUBE2-VEGF165 complex

Organism: Homo sapiens
Source: CORUM
Cell line: HUVECs
Purification: anti bait coimmunoprecipitation; confocal microscopy
Reference: PMID 27834687

SCUBE2 acts as coreceptor for VEGFR2 and forms a complex with VEGF and VEGFR2 to facilitate VEGF binding to VEGFR2 and augment VEGFR2 signal activity in adult angiogenesis.

Subunits (3):
- KDR (kinase insert domain receptor): Vascular endothelial growth factor receptor 2
- SCUBE2 (signal peptide, CUB domain and EGF like domain containing 2): Signal peptide, CUB and EGF-like domain-containing protein 2
- VEGFA (vascular endothelial growth factor A): Vascular endothelial growth factor A, long form

Synonyms: SCUBE2-VEGFA165-VEGFR2 complex
Functions: cell surface receptor protein tyrosine kinase signaling pathway; regulation of vascular endothelial growth factor receptor signaling pathway; vascular endothelial growth factor signaling pathway; regulation of angiogenesis
